Pathway figure: Development and implementation of the SUM breast cancer cell line functional genomics knowledge base
Paper: Development and implementation of the SUM breast cancer cell line functional genomics knowledge base. Stephen P. Ethier, et al. NPJ Breast Cancer. 2020;6:30. PMC7374090, F5
Automatic matches of the figure's words to Homo sapiens gene names (unchecked): PATJ, AMOT, SCRIB, RASSF6, BIRC5, AFP, SMAD7, SMAD4, CTNNB1, APC

Caption: KEGG Pathway Engine generated data showing the essentialness of the Hippo KEGG pathway to the SUM-185 cells as predicted by the KEGG Pathway Analysis tool.
